Prednisolone
Oreochromis mossambicus, Comparative Toxicogenomics Database, MeSH D011239

Interactions in context:
- Prednisolone inhibits the reaction [benthiocarb results in decreased activity of ACHE protein] (PMID 2743920)
